cremophor EL
Homo sapiens, Comparative Toxicogenomics Database, MeSH C000515

Interactions in context:
- EPO protein results in decreased susceptibility to cremophor EL (PMID 17010629)
